Curated chemical-gene interactions, Comparative Toxicogenomics Database
Organism: Homo sapiens

The compound results in increased expression of protein:
- PHB1, TP53 (PMID 21484410)

The compound results in decreased activity of protein:
- CTSL (PMID 23968587)

Effects on cell and tissue processes:
- [the compound co-treated with [Arsenic Trioxide results in increased abundance of arsenite]] results in decreased cellular metabolic process, in Neuroglia, Cell Line, Tumor (PMID 23968587)

Compound: CLIK 148 (MeSH C402823)
